Organism: Homo sapiens

Regulation collected from pathway and interaction resources:
IRAK1 (Interleukin-1 receptor-associated kinase 1) activates [this gene product] [HINT, HPRD, InnateDB, IntAct, NetPath, PhosphoPoint, PhosphoSite, SIGNOR, SPIKE, iPTMnet; PMID 12860405, 16884718, 19081057, 12370331, 17675297, 18326498, 17145710]
IRAK4 (Interleukin-1 receptor-associated kinase 4) activates [this gene product] [HPRD, InnateDB, Lit-BM-17, PhosphoPoint, SIGNOR, SPIKE; PMID 12860405, 17675297, 17145710]
AR (Androgen receptor) regulates transcription of [this gene product] [HTRIdb; PMID 20610535]
FOXP3 (Forkhead box protein P3) regulates transcription of [this gene product] [HTRIdb; PMID 20554955]
Phosphorylation at Thr290 by IRAK1 [PhosphoSite]
Binding partners, no direction known: [this gene product] [HINT, NetPath; PMID 19081057, 12370331]; UBQLN4 [HPRD, SPIKE; PMID 16713569]

Intercellular roles and location: intracellular
NetPath pathways: Interleukin-1 (IL-1)

Target: PELI2
Identifier: Q9HAT8
Protein name: E3 ubiquitin-protein ligase pellino homolog 2